# 1alpha,5alpha-Dimercaptoandrostane-3alpha,17beta-diol
KEGG compound C14960

## Properties
- Formula: C19H32O2S2
- Exact mass: 356.1844
- Mol weight: 356.59

## Cross-references
- PubChem: 17395958
- ChEBI: 79484
- J-GLOBAL: J2.790.792J
